Pathway figure: Scheme of glucose metabolism and the respiratory chain in Gluconobacter oxydans DSM2343
Paper: Combinatorial metabolic engineering of industrial Gluconobacter oxydans DSM2343 for boosting 5-keto-D-gluconic acid accumulation. Jianfeng Yuan, et al. BMC Biotechnol. 2016;16:42. PMC4869267, Fig. 1
Possible Homo sapiens genes, matched automatically to the figure's text: POLL, POLI, PDC

Caption: Scheme of glucose metabolism and the respiratory chain in Gluconobacter oxydans DSM2343. Abbreviations: mGDH, membrane-bound PQQ-dependent glucose dehydrogenase; SldAB, membrane-bound PQQ-dependent sorbitol dehydrogenase; GA2DH, membrane-bound FAD-dependent gluconate 2-dehydrogenase; CydAB, cytochrome bd oxidase; CyoBACD, cytochrome bo 3 oxidase; QrcABC, cytochrome bc 1 complex; PntAB, transhydrogenase. the red-cross means the metabolic pathway cut off
